SERINC2 (Homo sapiens): relations recorded in Comparative Toxicogenomics Database
Gene-to-gene relations here were derived automatically, often by joining two papers through a shared chemical. They need not mean that one gene acts on the other.

SERINC2 has its expression controlled by INS [PMID 28628672].
SERINC2 is affected by 2,3,7,8-tetrachlorodibenzodioxine [PMID 20106945, 21632981, 32109520]; 3-isobutyl-1-methyl-7H-xanthine [PMID 28628672]; Delta(9)-tetrahydrocannabinol [PMID 29691375]; O-methyleugenol [PMID 32234424]; Rosiglitazone [PMID 25572481]; acrylamide [PMID 32763439]; aflatoxin B1 [PMID 27153756]; all-trans-retinoic acid [PMID 20488242, 23724009]; atrazine [PMID 22378314, 25929836]; azathioprine [PMID 22623647]; benzo[a]pyrene [PMID 22316170, 27901495]; benzo[a]pyrene diol epoxide I [PMID 20382639]; bisphenol A [PMID 21786754, 30903817, 31601247]; bisphenol F [PMID 28628672]; butan-1-ol [PMID 29432896]; calcitriol [PMID 16002434, 21592394, 26485663]; chloropicrin [PMID 26352163, 28476498]; cisplatin [PMID 27392435]; copper(II) sulfate [PMID 19549813]; cyclosporin A [PMID 20106945, 25562108]; dexamethasone [PMID 28628672]; ethanol [PMID 29432896]; folic acid [PMID 21867686]; fulvestrant [PMID 31601247]; gold molecular entity [PMID 34973136].
SERINC2 is affected by indometacin [PMID 28628672]; quercetin [PMID 21632981]; silicon dioxide [PMID 25895662, 34973136]; testosterone [PMID 21592394]; thimerosal [PMID 27188386]; titanium dioxide [PMID 34973136]; tris(2-butoxyethyl) phosphate [PMID 29024780].